MNXR187991: reaction in the MetaNetX namespace

Reaction: all-trans-zeaxanthin (MNXM1364630) + a reduced two electron carrier (MNXM36) + O2 (MNXM735438) = 4-hydroxyzeaxanthin (MNXM818637) + Acceptor (MNXM8975) + H2O (WATER)
Not balanced or not checked.
Compounds:
- all-trans-zeaxanthin (MNXM1364630; chebi:27547), C40H56O2, charge 0, SMILES CC1=C(/C=C/C(C)=C/C=C/C(C)=C/C=C/C=C(C)/C=C/C=C(C)/C=C/C2=C(C)C[C@@H](O)CC2(C)C)C(C)(C)C[C@H](O)C1
- a reduced two electron carrier (MNXM36; metacycM:Donor-H2), H4*, charge 0, SMILES [H][*]([H])([H])[H]
- O2 (MNXM735438; chebi:15379), O2, charge 0, SMILES O=O
- 4-hydroxyzeaxanthin (MNXM818637; metacycM:CPD-20422), C40H56O3, charge 0, SMILES CC1=C(/C=C/C(C)=C/C=C/C(C)=C/C=C/C=C(C)/C=C/C=C(C)/C=C/C2=C(C)C(O)[C@@H](O)CC2(C)C)C(C)(C)C[C@H](O)C1
- Acceptor (MNXM8975; keggC:C00028)
- H2O (WATER; mnx:WATER), H2O, charge 0, SMILES [H]O[H]

The same reaction in each source database:
- MetaCyc RXN-18960: zeaxanthin + dioxygen + a reduced two electron carrier => 4-hydroxyzeaxanthin + H2O + an oxidized electron carrier
- ModelSEED rxn48422: O2 + Zeaxanthin + Donor-H2 = H2O + Acceptor + 4-hydroxyzeaxanthin
